SGF29: pathway-derived functional interactions
Reactome functional interaction network. Organism: Homo sapiens.

SGF29 is functionally linked, without direction, to [same complex, shared input] DR1, KAT14, KAT2A, KAT2B, MBIP, TADA2A, TADA3, WDR5, YEATS2, ZZZ3.
SGF29 is functionally linked, without direction, to [same complex] ATXN7, ATXN7L3, ENY2, SAP130, SUPT20H, SUPT3H, SUPT7L, TADA1, TADA2B, TAF10, TAF12, TAF5L, TAF6L, TAF9, TRRAP, USP22.